# L-Histidine
Organism: Mus musculus

Receptors in cell-cell communication lists:
- Slc38a4 (Sodium-coupled neutral amino acid transporter 4): listed by MEBOCOST; metabolite transporter
- Slc7a5 (Large neutral amino acids transporter small subunit 1): listed by MEBOCOST; metabolite transporter; PMID 32377929